MNXR178192: R131-RXN.c

Reaction: biotinyl-5'-AMP + BIOTINLIG-MONOMER = MONOMER-48
Not balanced or not checked.
Compounds:
- biotinyl-5'-AMP (MNXM1104306; chebi:62414), C20H27N7O9PS, charge -1, SMILES NC1=NC=NC2=C1N=CN2[C@@H]1O[C@H](COP(=O)([O-])OC(=O)CCCC[C@@H]2SC[C@@H]3NC(=O)N[C@@H]32)[C@@H](O)[C@H]1O
- BIOTINLIG-MONOMER (MNXM492056; seedM:cpd28708)
- MONOMER-48 (MNXM570837; seedM:cpd29341)

The same reaction in each source database:
- ModelSEED rxn28123 (R131-RXN.c): bio-5'-AMP + BIOTINLIG-MONOMER = MONOMER-48
